Levodopa
Simiiformes sp., Comparative Toxicogenomics Database, MeSH D007980

Levodopa results in decreased expression of protein:
- ARRB1 (PMID 15885624)

Interactions in context:
- Levodopa inhibits the reaction [1-Methyl-4-phenyl-1,2,3,6-tetrahydropyridine results in increased expression of GRK6 protein] (PMID 15885624)
